# Moroctocog Alfa Action Pathway (SMP0126849, PW128454)

Organism: Homo sapiens
Category: Metabolite Pathway / Drug Action

## Description
Moroctocog alfa also known as Refacto AF and Xyntha, is a B-domain deleted recombinant factor VIII similar to the endogenous coagulation factor VIII. Moroctocog alfa is administered intravenously used to treat hemophilia A to control bleeding. It acts by replacing coagulation factor VIII which is deficient in those with hemophilia, this allows coagulation factor IX and X to be activated and facilitate the clotting cascade.

## Proteins
Coagulation factor VII (F7, P08709); Tissue factor (F3, P13726); Coagulation factor IX (F9, P00740); Prothrombin (F2, P00734); Coagulation factor VIII (F8, P00451); Coagulation factor V (F5, P12259); Coagulation factor X (F10, P00742); Plasminogen (PLG, P00747)

## Compounds and other labels in the diagram
Calcium

## References
PMID 2157, PMID 27487799, PMID 25548513, PMID 6688357, PMID 2990550, PMID 14702039, PMID 2318848, PMID 3030813, PMID 14574404, PMID 6959130, PMID 6687940, PMID 6329734, PMID 3935400